Organism: Homo sapiens

Regulation collected from pathway and interaction resources:
EGR1 (Early growth response protein 1) regulates transcription of [this gene product] [TransmiR; PMID 20811575]

Target: hsa-miR-596
Identifier: MIMAT0003264